# 3,5-Diiodo-L-tyrosine
KEGG compound C01060
Also called: 3,5-Diiodotyrosine; L-Diiodotyrosine

[Properties]
Formula: C9H9I2NO3
Exact mass: 432.8672
Mol weight: 432.98

[Reactions]
3,5-Diiodo-L-tyrosine + 2-Oxoglutarate <=> 3,5-Diiodo-4-hydroxyphenylpyruvate + L-Glutamate (R03207, EC 2.6.1.24)
2 3,5-Diiodo-L-tyrosine + Hydrogen peroxide <=> Thyroxine + Dehydroalanine + 2 H2O (R03208, EC 1.11.1.8)
3-Iodo-L-tyrosine + 3,5-Diiodo-L-tyrosine + Hydrogen peroxide <=> Triiodothyronine + Dehydroalanine + 2 H2O (R03953, EC 1.11.1.8)
Hydroiodic acid + 3,5-Diiodo-L-tyrosine <=> 3-Iodo-L-tyrosine + Iodine (R03973, EC 1.11.1.8)
3-Iodo-L-tyrosine + NADP+ + Iodide <=> 3,5-Diiodo-L-tyrosine + NADPH (R09522, EC 1.21.1.1)
L-Tyrosine + 2 NADP+ + 2 Iodide <=> 3,5-Diiodo-L-tyrosine + 2 NADPH (R10059, EC 1.21.1.1)

[Pathways]
Tyrosine metabolism (map00350)
Metabolic pathways (map01100)
Thyroid hormone synthesis (map04918)

[Modules]
Thyroid hormone biosynthesis, tyrosine => triiodothyronine/thyroxine (M00043)

[Networks]
TRH-TSH-TH signaling (nt06322)

[Classification]
Compounds with biological roles > Peptides > Amino acids > Other amino acids
Anatomical Therapeutic Chemical (ATC) classification > H SYSTEMIC HORMONAL PREPARATIONS, EXCL. SEX HORMONES AND INSULINS > H03 THYROID THERAPY > H03B ANTITHYROID PREPARATIONS > H03BX Other antithyroid preparations > H03BX01 Diiodotyrosine

[Comment]
ATC code: H03BX01

[Cross-references]
CAS: 300-39-0 66-02-4
PubChem: 4299
ChEBI: 15768
PDB-CCD: TYI[PDBj]
J-GLOBAL: J4.841K
